Ccr6 (MGI:MGI:1333797)
Organism: Mus musculus
Type: Gene Ontology causal activity model

Annotated activities:
- Ccr6 has protein binding; input Ccl20 [PMID 9862452]
Other statements:
- Ccr6 (located in cell surface) [PMID 23620790]
- Ccr6 (located in external side of plasma membrane) [PMID 23034280]